Candidate Homo sapiens genes, from OCR of the figure and alias matching: E2F3, E2F6, E2F7, MDM2, E2F2, E2F5, TP53, E2F1, E2F4, E2F8

Caption: Model for regulation of E2F by hDM2. (a and b) It is envisaged that inappropriately high levels of E2F-DP activity cause the activation of a checkpoint pathway of control which thereafter leads to apoptosis (a). Since hDM2 can influence apoptosis by causing a reduction in E2F and DP subunit levels (b), it is suggested that this process may allow hDM2 to modulate checkpoint activity, limit apoptosis, and thereby facilitate cell cycle progression. The data suggest that the DP subunit is instrumental in enabling hDM2 to regulate E2F-dependent apoptosis. (c) Summary of the effects of hDM2 and mutant derivatives on E2F-DP regulation. (1), data not shown.
Paper: Apoptotic and Growth-Promoting Activity of E2F Modulated by MDM2. Öonagh Loughran, et al. Mol Cell Biol. 2000 Mar;20(6):2186-2197. PMC110835, F8
Pathway figure: Regulation of E2F by hDM2
